MNXR152676: (3R)-3-Hydroxyhexanoyl-[acyl-carrier-protein]:NADP+ oxidoreductase

Reaction: NADP(+) + D-3-Hydroxyhexanoyl-[acp] = 3-Oxohexanoyl-[acp] + NADPH
Not balanced or not checked.
Compounds:
- NADP(+) (MNXM5; chebi:58349), C21H25N7O17P3, charge -3, SMILES NC(=O)C1=CC=C[N+]([C@@H]2O[C@H](COP(=O)([O-])OP(=O)([O-])OC[C@H]3O[C@@H](N4C=NC5=C4N=CN=C5N)[C@H](OP(=O)([O-])[O-])[C@@H]3O)[C@@H](O)[C@H]2O)=C1
- D-3-Hydroxyhexanoyl-[acp] (MNXM733050; seedM:cpd11479)
- 3-Oxohexanoyl-[acp] (MNXM728607; seedM:cpd11486)
- NADPH (MNXM738702; chebi:57783), C21H26N7O17P3, charge -4, SMILES NC(=O)C1=CN([C@@H]2O[C@H](COP(=O)([O-])OP(=O)([O-])OC[C@H]3O[C@@H](N4C=NC5=C4N=CN=C5N)[C@H](OP(=O)([O-])[O-])[C@@H]3O)[C@@H](O)[C@H]2O)C=CC1
EC numbers: 1.1.1.100 (3-oxoacyl-[acyl-carrier-protein] reductase); 2.3.1.85 (fatty-acid synthase system); 2.3.1.86 (fatty-acyl-CoA synthase system)

The same reaction in each source database:
- ModelSEED rxn05337 ((3R)-3-Hydroxyhexanoyl-[acyl-carrier-protein]:NADP+ oxidoreductase; 3-hydroxyhexanoyl-[acyl-carrier protein] reductase; 3-oxoacyl-[acyl-carrier-protein] reductase (n-C6:0); 3oxoacyl-acp reductase (c6:0); R04953): NADP + D-3-Hydroxyhexanoyl-[acp] = NADPH + 3-Oxohexanoyl-[acp]
- ModelSEED rxn31269 (3-hydroxyhexanoyl-[acyl-carrier protein] reductase; (3R)-3-Hydroxyhexanoyl-[acyl-carrier-protein]:NADP+ oxidoreductase; 3-oxoacyl-[acyl-carrier-protein] reductase (n-C6:0); 3oxoacyl-acp reductase (c6:0); RXN-9518.d): NADP + D-3-Hydroxyhexanoyl-[acp] = NADPH + 3-Oxohexanoyl-[acp]
- ModelSEED rxn38483 (3-hydroxyhexanoyl-[acyl-carrier protein] reductase; (3R)-3-Hydroxyhexanoyl-[acyl-carrier-protein]:NADP+ oxidoreductase; 3-oxoacyl-[acyl-carrier-protein] reductase (n-C6:0); 3oxoacyl-acp reductase (c6:0); RXN-9518.m): NADP + D-3-Hydroxyhexanoyl-[acp] = NADPH + 3-Oxohexanoyl-[acp]
- ModelSEED rxn38484 (3-hydroxyhexanoyl-[acyl-carrier protein] reductase; (3R)-3-Hydroxyhexanoyl-[acyl-carrier-protein]:NADP+ oxidoreductase; 3-oxoacyl-[acyl-carrier-protein] reductase (n-C6:0); 3oxoacyl-acp reductase (c6:0); RXN-9518.n): NADP + D-3-Hydroxyhexanoyl-[acp] = NADPH + 3-Oxohexanoyl-[acp]
